# Henipavirus glycoprotein G
KEGG ortholog K24957
Symbol: G

Functional classification
* KEGG Orthology (KO) > Brite Hierarchies > Viral protein families > Viral proteins
* Viral proteins > -ssRNA viruses > Henipavirus
* Virus entry [br03220.html] > Viral entry protein - human receptor protein interactions

References
* Yu M et al. The attachment protein of Hendra virus has high structural similarity but limited primary sequence homology compared with viruses in the genus Paramyxovirus. Virology 251:227-33 (1998) PMID:9837786
* Bossart KN et al. Membrane fusion tropism and heterotypic functional activities of the Nipah virus and Hendra virus envelope glycoproteins. J Virol 76:11186-98 (2002) doi:10.1128/jvi.76.22.11186-11198.2002
